Complex: NF-YA-LaminA complex
Species: Homo sapiens
Database: CORUM
Synonyms: NFYA-LMNA complex
Functions: cell cycle; cell population proliferation
Cell line: SKBR3 cells
Purification: mass spectrometry studies of complexes
Reference: PMID 27793050

Subunits (2):
- LMNA (lamin A/C): Prelamin-A/C
- NFYA (nuclear transcription factor Y subunit alpha): Nuclear transcription factor Y subunit alpha
